iEC1368_DH5a: Glycerophospholipid metabolism (part 1 of 2)
Organism: Escherichia coli DH5[alpha]
248 reactions and 26 genes.
The model file names no subsystems; reactions are grouped by the subsystem or pathway that their identifiers have in BiGG, VMH, KEGG or MetaCyc, so a group may be only a fragment of its pathway.

reaction | equation | compartment | EC | gene rule | PMID
ACPPAT120: Acyl-(acyl carrier protein):phosphate acyltransferase (C12:0) | Dodecanoyl-ACP (n-C12:0ACP) + H+ + Phosphate → Acyl carrier protein + Dodecanoly-phosphate (n-C12:0) | cytosol | - | AcpP and PlsX | -
APG3PAT120: Acyl-phosphate:glycerol-3-phosphate acyltransferase (C12:0) | Dodecanoly-phosphate (n-C12:0) + Glycerol 3-phosphate → 1-dodecanoyl-sn-glycerol 3-phosphate + H+ + Phosphate | cytosol | - | PlsY | -
AGPAT120: 1-tetradecanoyl-sn-glycerol 3-phosphate O-acyltransferase (n-C12:0) | 1-dodecanoyl-sn-glycerol 3-phosphate + Dodecanoyl-ACP (n-C12:0ACP) → Acyl carrier protein + 1,2-didodecanoyl-sn-glycerol 3-phosphate | cytosol | 2.3.1.51 | PlsC | -
DASYN120: CDP-diacylglycerol synthetase (n-C12:0) | CTP + H+ + 1,2-didodecanoyl-sn-glycerol 3-phosphate → CDP-1,2-didodecanoylglycerol + Diphosphate | cytosol | 2.7.7.41 | CdsA | -
CDAPPA120: CDP-Diacylglycerol pyrophostatase (n-C12:0) | CDP-1,2-didodecanoylglycerol + H2O → CMP + 2 H+ + 1,2-didodecanoyl-sn-glycerol 3-phosphate | cytosol | 3.6.1.26 | Cdh | -
PAPA120: Phosphatidate phosphatase (n-C12:0) | H2O + 1,2-didodecanoyl-sn-glycerol 3-phosphate → 1,2-Diacyl-sn-glycerol (didodecanoyl, n-C12:0) + Phosphate | cytosol | - | PgpB | -
DAGK120: Diacylglycerol kinase (n-C12:0) | 1,2-Diacyl-sn-glycerol (didodecanoyl, n-C12:0) + ATP → ADP + H+ + 1,2-didodecanoyl-sn-glycerol 3-phosphate | cytosol | - | DgkA | -
PGSA120: Phosphatidylglycerol synthase (n-C12:0) | CDP-1,2-didodecanoylglycerol + Glycerol 3-phosphate → CMP + H+ + Phosphatidylglycerophosphate (didodecanoyl, n-C12:0) | cytosol | 2.7.8.5 | PgsA | -
PGPP120: Phosphatidylglycerol phosphate phosphatase (n-C14:0) | H2O + Phosphatidylglycerophosphate (didodecanoyl, n-C12:0) → Phosphatidylglycerol (didodecanoyl, n-C12:0) + Phosphate | cytosol | 3.1.3.27 | PgpB or PgpA | -
LPLIPAL2ATE120: Lysophospholipase L2 (acyltransferase, 2-acyl-glycerophosphoethanolamine, n-C12:0) | 2-Acyl-sn-glycero-3-phosphoethanolamine (n-C12:0) + Phosphatidylglycerol (didodecanoyl, n-C12:0) → Acyl phosphatidylglycerol (n-C12:0) + Sn-Glycero-3-phosphoethanolamine | cytosol | - | PldB | -
GPDDA2: Glycerophosphodiester phosphodiesterase (Glycerophosphoethanolamine) | Sn-Glycero-3-phosphoethanolamine + H2O → Ethanolamine + Glycerol 3-phosphate + H+ | cytosol | 3.1.4.46, 3.1.4.2 | UgpQ | -
APG3PAT140: Acyl-phosphate:glycerol-3-phosphate acyltransferase (C14:0) | Glycerol 3-phosphate + Tetradecanoyl-phosphate (n-C14:0) → 1-tetradecanoyl-sn-glycerol 3-phosphate + H+ + Phosphate | cytosol | - | PlsY | -
AGPAT140: 1-tetradecanoyl-sn-glycerol 3-phosphate O-acyltransferase (n-C14:0) | 1-tetradecanoyl-sn-glycerol 3-phosphate + Myristoyl-ACP (n-C14:0ACP) → Acyl carrier protein + 1,2-ditetradecanoyl-sn-glycerol 3-phosphate | cytosol | 2.3.1.51 | PlsC | -
DASYN140: CDP-diacylglycerol synthetase (n-C14:0) | CTP + H+ + 1,2-ditetradecanoyl-sn-glycerol 3-phosphate → CDP-1,2-ditetradecanoylglycerol + Diphosphate | cytosol | 2.7.7.41 | CdsA | -
CDAPPA140: CDP-Diacylglycerol pyrophostatase (n-C14:0) | CDP-1,2-ditetradecanoylglycerol + H2O → CMP + 2 H+ + 1,2-ditetradecanoyl-sn-glycerol 3-phosphate | cytosol | 3.6.1.26 | Cdh | -
PAPA140: Phosphatidate phosphatase (n-C14:0) | H2O + 1,2-ditetradecanoyl-sn-glycerol 3-phosphate → 1,2-Diacyl-sn-glycerol (ditetradecanoyl, n-C14:0) + Phosphate | cytosol | - | PgpB | -
DAGK140: Diacylglycerol kinase (n-C14:0) | 1,2-Diacyl-sn-glycerol (ditetradecanoyl, n-C14:0) + ATP → ADP + H+ + 1,2-ditetradecanoyl-sn-glycerol 3-phosphate | cytosol | - | DgkA | -
PGSA140: Phosphatidylglycerol synthase (n-C14:0) | CDP-1,2-ditetradecanoylglycerol + Glycerol 3-phosphate → CMP + H+ + Phosphatidylglycerophosphate (ditetradecanoyl, n-C14:0) | cytosol | - | PgsA | -
PGPP140: Phosphatidylglycerol phosphate phosphatase (n-C14:0) | H2O + Phosphatidylglycerophosphate (ditetradecanoyl, n-C14:0) → Phosphatidylglycerol (ditetradecanoyl, n-C14:0) + Phosphate | cytosol | - | PgpB or PgpA | -
LPLIPAL2ATE140: Lysophospholipase L2 (acyltransferase, 2-acyl-glycerophosphoethanolamine, n-C14:0) | 2-Acyl-sn-glycero-3-phosphoethanolamine (n-C14:0) + Phosphatidylglycerol (ditetradecanoyl, n-C14:0) → Acyl phosphatidylglycerol (n-C14:0) + Sn-Glycero-3-phosphoethanolamine | cytosol | - | PldB | -
LPLIPAL2ATG140: Lysophospholipase L2 (acyltransferase, 2-acyl-glycerophosphoglycerol, n-C14:0) | 2-Acyl-sn-glycero-3-phosphoglycerol (n-C14:0) + Phosphatidylglycerol (ditetradecanoyl, n-C14:0) → Acyl phosphatidylglycerol (n-C14:0) + Glycerophosphoglycerol | cytosol | - | PldB | -
GPDDA4: Glycerophosphodiester phosphodiesterase (Glycerophosphoglycerol) | Glycerophosphoglycerol + H2O → Glycerol 3-phosphate + Glycerol + H+ | cytosol | 3.1.4.46 | UgpQ | -
APG3PAT141: Acyl-phosphate:glycerol-3-phosphate acyltransferase (C14:1) | Glycerol 3-phosphate + Tetradecanoyl-phosphate (n-C14:1) → 1-tetradec-7-enoyl-sn-glycerol 3-phosphate + H+ + Phosphate | cytosol | - | PlsY | -
AGPAT141: 1-tetradec-7-enoyl-sn-glycerol 3-phosphate O-acyltransferase (n-C14:1) | 1-tetradec-7-enoyl-sn-glycerol 3-phosphate + Cis-tetradec-7-enoyl-[acyl-carrier protein] (n-C14:1) → Acyl carrier protein + 1,2-ditetradec-7-enoyl-sn-glycerol 3-phosphate | cytosol | 2.3.1.51 | PlsC | -
DASYN141: CDP-diacylglycerol synthetase (n-C14:1) | CTP + H+ + 1,2-ditetradec-7-enoyl-sn-glycerol 3-phosphate → CDP-1,2-ditetradec-7-enoylglycerol + Diphosphate | cytosol | 2.7.7.41 | CdsA | -
CDAPPA141: CDP-Diacylglycerol pyrophostatase (n-C14:1) | CDP-1,2-ditetradec-7-enoylglycerol + H2O → CMP + 2 H+ + 1,2-ditetradec-7-enoyl-sn-glycerol 3-phosphate | cytosol | 3.6.1.26 | Cdh | -
PAPA141: Phosphatidate phosphatase (n-C14:1) | H2O + 1,2-ditetradec-7-enoyl-sn-glycerol 3-phosphate → 1,2-Diacyl-sn-glycerol (ditetradec-7-enoyl, n-C14:1) + Phosphate | cytosol | - | PgpB | -
DAGK141: Diacylglycerol kinase (n-C14:1) | 1,2-Diacyl-sn-glycerol (ditetradec-7-enoyl, n-C14:1) + ATP → ADP + H+ + 1,2-ditetradec-7-enoyl-sn-glycerol 3-phosphate | cytosol | - | DgkA | -
PGSA141: Phosphatidylglycerol synthase (n-C14:1) | CDP-1,2-ditetradec-7-enoylglycerol + Glycerol 3-phosphate → CMP + H+ + Phosphatidylglycerophosphate (ditetradec-7-enoyl, n-C14:1) | cytosol | - | PgsA | -
PGPP141: Phosphatidylglycerol phosphate phosphatase (n-C14:1) | H2O + Phosphatidylglycerophosphate (ditetradec-7-enoyl, n-C14:1) → Phosphatidylglycerol (ditetradec-7-enoyl, n-C14:1) + Phosphate | cytosol | - | PgpB or PgpA | -
LPLIPAL2ATE141: Lysophospholipase L2 (acyltransferase, 2-acyl-glycerophosphoethanolamine, n-C14:1) | 2-Acyl-sn-glycero-3-phosphoethanolamine (n-C14:1) + Phosphatidylglycerol (ditetradec-7-enoyl, n-C14:1) → Acyl phosphatidylglycerol (n-C14:1) + Sn-Glycero-3-phosphoethanolamine | cytosol | - | PldB | -
LPLIPAL2ATG141: Lysophospholipase L2 (acyltransferase, 2-acyl-glycerophosphoglycerol, n-C14:1) | 2-Acyl-sn-glycero-3-phosphoglycerol (n-C14:1) + Phosphatidylglycerol (ditetradec-7-enoyl, n-C14:1) → Acyl phosphatidylglycerol (n-C14:1) + Glycerophosphoglycerol | cytosol | - | PldB | -
PSSA141: Phosphatidylserine syntase (n-C14:1) | CDP-1,2-ditetradec-7-enoylglycerol + L-Serine → CMP + H+ + Phosphatidylserine (ditetradec-7-enoyl, n-C14:1) | cytosol | - | PssA | -
PSD141: Phosphatidylserine decarboxylase (n-C14:1) | H+ + Phosphatidylserine (ditetradec-7-enoyl, n-C14:1) → CO2 + Phosphatidylethanolamine (ditetradec-7-enoyl, n-C14:1) | cytosol | - | Psd | -
APG3PAT160: Acyl-phosphate:glycerol-3-phosphate acyltransferase (C16:0) | Glycerol 3-phosphate + Hexadecanoyl-phosphate (n-C16:0) → 1-hexadecanoyl-sn-glycerol 3-phosphate + H+ + Phosphate | cytosol | - | PlsY | -
AGPAT160: 1-hexadecanoyl-sn-glycerol 3-phosphate O-acyltransferase (n-C16:0) | 1-hexadecanoyl-sn-glycerol 3-phosphate + Palmitoyl-ACP (n-C16:0ACP) → Acyl carrier protein + 1,2-dihexadecanoyl-sn-glycerol 3-phosphate | cytosol | 2.3.1.51 | PlsC | -
DASYN160: CDP-diacylglycerol synthetase (n-C16:0) | CTP + H+ + 1,2-dihexadecanoyl-sn-glycerol 3-phosphate → CDP-1,2-dihexadecanoylglycerol + Diphosphate | cytosol | 2.7.7.41 | CdsA | -
CDAPPA160: CDP-Diacylglycerol pyrophostatase (n-C16:0) | CDP-1,2-dihexadecanoylglycerol + H2O → CMP + 2 H+ + 1,2-dihexadecanoyl-sn-glycerol 3-phosphate | cytosol | 3.6.1.26 | Cdh | -
PAPA160: Phosphatidate phosphatase (n-C16:0) | H2O + 1,2-dihexadecanoyl-sn-glycerol 3-phosphate → 1,2-Diacyl-sn-glycerol (dihexadecanoyl, n-C16:0) + Phosphate | cytosol | 3.1.3.4 | PgpB | -
DAGK160: Diacylglycerol kinase (n-C16:0) | 1,2-Diacyl-sn-glycerol (dihexadecanoyl, n-C16:0) + ATP → ADP + H+ + 1,2-dihexadecanoyl-sn-glycerol 3-phosphate | cytosol | 2.7.1.107 | DgkA | -
PGSA160: Phosphatidylglycerol synthase (n-C16:0) | CDP-1,2-dihexadecanoylglycerol + Glycerol 3-phosphate → CMP + H+ + Phosphatidylglycerophosphate (dihexadecanoyl, n-C16:0) | cytosol | 2.7.8.5 | PgsA | -
PGPP160: Phosphatidylglycerol phosphate phosphatase (n-C16:0) | H2O + Phosphatidylglycerophosphate (dihexadecanoyl, n-C16:0) → Phosphatidylglycerol (dihexadecanoyl, n-C16:0) + Phosphate | cytosol | 3.1.3.27 | PgpA or PgpB | -
LPLIPAL2ATE160: Lysophospholipase L2 (acyltransferase, 2-acyl-glycerophosphoethanolamine, n-C16:0) | 2-Acyl-sn-glycero-3-phosphoethanolamine (n-C16:0) + Phosphatidylglycerol (dihexadecanoyl, n-C16:0) → Acyl phosphatidylglycerol (n-C16:0) + Sn-Glycero-3-phosphoethanolamine | cytosol | - | PldB | -
LPLIPAL2ATG160: Lysophospholipase L2 (acyltransferase, 2-acyl-glycerophosphoglycerol, n-C16:0) | 2-Acyl-sn-glycero-3-phosphoglycerol (n-C16:0) + Phosphatidylglycerol (dihexadecanoyl, n-C16:0) → Acyl phosphatidylglycerol (n-C16:0) + Glycerophosphoglycerol | cytosol | - | PldB | -
PSSA160: Phosphatidylserine syntase (n-C16:0) | CDP-1,2-dihexadecanoylglycerol + L-Serine → CMP + H+ + Phosphatidylserine (dihexadecanoyl, n-C16:0) | cytosol | 2.7.8.8 | PssA | -
PSD160: Phosphatidylserine decarboxylase (n-C16:0) | H+ + Phosphatidylserine (dihexadecanoyl, n-C16:0) → CO2 + Phosphatidylethanolamine (dihexadecanoyl, n-C16:0) | cytosol | 4.1.1.65 | Psd | -
APG3PAT161: Acyl-phosphate:glycerol-3-phosphate acyltransferase (C16:1) | Glycerol 3-phosphate + Hexadecanoyl-phosphate (n-C16:1) → 1-hexadec-9-enoyl-sn-glycerol 3-phosphate + H+ + Phosphate | cytosol | - | PlsY | -
AGPAT161: 1-hexadec-7-enoyl-sn-glycerol 3-phosphate O-acyltransferase (n-C16:1) | 1-hexadec-9-enoyl-sn-glycerol 3-phosphate + Cis-hexadec-9-enoyl-[acyl-carrier protein] (n-C16:1) → Acyl carrier protein + 1,2-dihexadec-9-enoyl-sn-glycerol 3-phosphate | cytosol | 2.3.1.51 | PlsC | -
DASYN161: CDP-diacylglycerol synthetase (n-C16:1) | CTP + H+ + 1,2-dihexadec-9-enoyl-sn-glycerol 3-phosphate → CDP-1,2-dihexadec-9-enoylglycerol + Diphosphate | cytosol | 2.7.7.41 | CdsA | -
CDAPPA161: CDP-Diacylglycerol pyrophostatase (n-C16:1) | CDP-1,2-dihexadec-9-enoylglycerol + H2O → CMP + 2 H+ + 1,2-dihexadec-9-enoyl-sn-glycerol 3-phosphate | cytosol | 3.6.1.26 | Cdh | -
PAPA161: Phosphatidate phosphatase (n-C16:1) | H2O + 1,2-dihexadec-9-enoyl-sn-glycerol 3-phosphate → 1,2-Diacyl-sn-glycerol (dihexadec-9-enoyl, n-C16:1) + Phosphate | cytosol | - | PgpB | -
DAGK161: Diacylglycerol kinase (n-C16:1) | 1,2-Diacyl-sn-glycerol (dihexadec-9-enoyl, n-C16:1) + ATP → ADP + H+ + 1,2-dihexadec-9-enoyl-sn-glycerol 3-phosphate | cytosol | - | DgkA | -
PGSA161: Phosphatidylglycerol synthase (n-C16:1) | CDP-1,2-dihexadec-9-enoylglycerol + Glycerol 3-phosphate → CMP + H+ + Phosphatidylglycerophosphate (dihexadec-9-enoyl, n-C16:1) | cytosol | 2.7.8.5 | PgsA | -
PGPP161: Phosphatidylglycerol phosphate phosphatase (n-C16:1) | H2O + Phosphatidylglycerophosphate (dihexadec-9-enoyl, n-C16:1) → Phosphatidylglycerol (dihexadec-9-enoyl, n-C16:1) + Phosphate | cytosol | 3.1.3.27 | PgpB or PgpA | -
CFAS160G: Cyclopropane fatty acid synthase (Phosphatidylglycerol, n-C16:0) | 2 S-Adenosyl-L-methionine + Phosphatidylglycerol (dihexadec-9-enoyl, n-C16:1) → 2 S-Adenosyl-L-homocysteine + Cyclopropane phosphatidylglycerol (dihexadec-9,10-cyclo-anoyl, n-C16:0 cyclo) + 2 H+ | cytosol | 2.1.1.79 | Cfa | -
LPLIPAL2ATE161: Lysophospholipase L2 (acyltransferase, 2-acyl-glycerophosphoethanolamine, n-C16:1) | 2-Acyl-sn-glycero-3-phosphoethanolamine (n-C16:1) + Phosphatidylglycerol (dihexadec-9-enoyl, n-C16:1) → Acyl phosphatidylglycerol (n-C16:1) + Sn-Glycero-3-phosphoethanolamine | cytosol | - | PldB | -
LPLIPAL2ATG161: Lysophospholipase L2 (acyltransferase, 2-acyl-glycerophosphoglycerol, n-C16:1) | 2-Acyl-sn-glycero-3-phosphoglycerol (n-C16:1) + Phosphatidylglycerol (dihexadec-9-enoyl, n-C16:1) → Acyl phosphatidylglycerol (n-C16:1) + Glycerophosphoglycerol | cytosol | - | PldB | -
PSSA161: Phosphatidylserine syntase (n-C16:1) | CDP-1,2-dihexadec-9-enoylglycerol + L-Serine → CMP + H+ + Phosphatidylserine (dihexadec-9-enoyl, n-C16:1) | cytosol | 2.7.8.8 | PssA | -
PSD161: Phosphatidylserine decarboxylase (n-C16:1) | H+ + Phosphatidylserine (dihexadec-9-enoyl, n-C16:1) → CO2 + Phosphatidylethanolamine (dihexadec-9enoyl, n-C16:1) | cytosol | 4.1.1.65 | Psd | -
CFAS160E: Cyclopropane fatty acid synthase (Phosphatidylethanolamine, n-C16:0) | 2 S-Adenosyl-L-methionine + Phosphatidylethanolamine (dihexadec-9enoyl, n-C16:1) → 2 S-Adenosyl-L-homocysteine + Cyclopropane phosphatidylethanolamine (dihexadec-9,10-cyclo-anoyl, n-C16:0 cyclo) + 2 H+ | cytosol | 2.1.1.79 | Cfa | -
APG3PAT180: Acyl-phosphate:glycerol-3-phosphate acyltransferase (C18:0) | Glycerol 3-phosphate + Octadecanoyl-phosphate (n-C18:0) → 1-octadecanoyl-sn-glycerol 3-phosphate + H+ + Phosphate | cytosol | - | PlsY | -
AGPAT180: 1-octadecanoyl-sn-glycerol 3-phosphate O-acyltransferase (n-C18:0) | 1-octadecanoyl-sn-glycerol 3-phosphate + Octadecanoyl-ACP (n-C18:0ACP) → Acyl carrier protein + 1,2-dioctadecanoyl-sn-glycerol 3-phosphate | cytosol | 2.3.1.51 | PlsC | -
DASYN180: CDP-diacylglycerol synthetase (n-C18:0) | CTP + H+ + 1,2-dioctadecanoyl-sn-glycerol 3-phosphate → CDP-1,2-dioctadecanoylglycerol + Diphosphate | cytosol | 2.7.7.41 | CdsA | -
CDAPPA180: CDP-Diacylglycerol pyrophostatase (n-C18:0) | CDP-1,2-dioctadecanoylglycerol + H2O → CMP + 2 H+ + 1,2-dioctadecanoyl-sn-glycerol 3-phosphate | cytosol | 3.6.1.26 | Cdh | -
PAPA180: Phosphatidate phosphatase (n-C18:0) | H2O + 1,2-dioctadecanoyl-sn-glycerol 3-phosphate → 1,2-Diacyl-sn-glycerol (dioctadecanoyl, n-C18:0) + Phosphate | cytosol | - | PgpB | -
DAGK180: Diacylglycerol kinase (n-C18:0) | 1,2-Diacyl-sn-glycerol (dioctadecanoyl, n-C18:0) + ATP → ADP + H+ + 1,2-dioctadecanoyl-sn-glycerol 3-phosphate | cytosol | - | DgkA | -
PGSA180: Phosphatidylglycerol synthase (n-C18:0) | CDP-1,2-dioctadecanoylglycerol + Glycerol 3-phosphate → CMP + H+ + Phosphatidylglycerophosphate (dioctadecanoyl, n-C18:0) | cytosol | 2.7.8.5 | PgsA | -
PGPP180: Phosphatidylglycerol phosphate phosphatase (n-C18:0) | H2O + Phosphatidylglycerophosphate (dioctadecanoyl, n-C18:0) → Phosphatidylglycerol (dioctadecanoyl, n-C18:0) + Phosphate | cytosol | 3.1.3.27 | PgpA or PgpB | -
LPLIPAL2ATE180: Lysophospholipase L2 (acyltransferase, 2-acyl-glycerophosphoethanolamine, n-C18:0) | 2-Acyl-sn-glycero-3-phosphoethanolamine (n-C18:0) + Phosphatidylglycerol (dioctadecanoyl, n-C18:0) → Acyl phosphatidylglycerol (n-C18:0) + Sn-Glycero-3-phosphoethanolamine | cytosol | - | PldB | -
LPLIPAL2ATG180: Lysophospholipase L2 (acyltransferase, 2-acyl-glycerophosphoglycerol, n-C18:0) | 2-Acyl-sn-glycero-3-phosphoglycerol (n-C18:0) + Phosphatidylglycerol (dioctadecanoyl, n-C18:0) → Acyl phosphatidylglycerol (n-C18:0) + Glycerophosphoglycerol | cytosol | - | PldB | -
PSSA180: Phosphatidylserine syntase (n-C18:0) | CDP-1,2-dioctadecanoylglycerol + L-Serine → CMP + H+ + Phosphatidylserine (dioctadecanoyl, n-C18:0) | cytosol | 2.7.8.8 | PssA | -
PSD180: Phosphatidylserine decarboxylase (n-C18:0) | H+ + Phosphatidylserine (dioctadecanoyl, n-C18:0) → CO2 + Phosphatidylethanolamine (dioctadecanoyl, n-C18:0) | cytosol | 4.1.1.65 | Psd | -
APG3PAT181: Acyl-phosphate:glycerol-3-phosphate acyltransferase (C18:1) | Glycerol 3-phosphate + Octadecanoyl-phosphate (n-C18:1) → 1-octadec-11-enoyl-sn-glycerol 3-phosphate + H+ + Phosphate | cytosol | - | PlsY | -
AGPAT181: 1-octadec-7-enoyl-sn-glycerol 3-phosphate O-acyltransferase (n-C18:1) | 1-octadec-11-enoyl-sn-glycerol 3-phosphate + Cis-octadec-11-enoyl-[acyl-carrier protein] (n-C18:1) → Acyl carrier protein + 1,2-dioctadec-11-enoyl-sn-glycerol 3-phosphate | cytosol | 2.3.1.51 | PlsC | -
DASYN181: CDP-diacylglycerol synthetase (n-C18:1) | CTP + H+ + 1,2-dioctadec-11-enoyl-sn-glycerol 3-phosphate → CDP-1,2-dioctadec-11-enoylglycerol + Diphosphate | cytosol | 2.7.7.41 | CdsA | -
CDAPPA181: CDP-Diacylglycerol pyrophostatase (n-C18:1) | CDP-1,2-dioctadec-11-enoylglycerol + H2O → CMP + 2 H+ + 1,2-dioctadec-11-enoyl-sn-glycerol 3-phosphate | cytosol | 3.6.1.26 | Cdh | -
PAPA181: Phosphatidate phosphatase (n-C18:1) | H2O + 1,2-dioctadec-11-enoyl-sn-glycerol 3-phosphate → 1,2-Diacyl-sn-glycerol (dioctadec-11-enoyl, n-C18:1) + Phosphate | cytosol | - | PgpB | -
DAGK181: Diacylglycerol kinase (n-C18:1) | 1,2-Diacyl-sn-glycerol (dioctadec-11-enoyl, n-C18:1) + ATP → ADP + H+ + 1,2-dioctadec-11-enoyl-sn-glycerol 3-phosphate | cytosol | - | DgkA | -
PGSA181: Phosphatidylglycerol synthase (n-C18:1) | CDP-1,2-dioctadec-11-enoylglycerol + Glycerol 3-phosphate → CMP + H+ + Phosphatidylglycerophosphate (dioctadec-11-enoyl, n-C18:1) | cytosol | 2.7.8.5 | PgsA | -
PGPP181: Phosphatidylglycerol phosphate phosphatase (n-C18:1) | H2O + Phosphatidylglycerophosphate (dioctadec-11-enoyl, n-C18:1) → Phosphatidylglycerol (dioctadec-11-enoyl, n-C18:1) + Phosphate | cytosol | 3.1.3.27 | PgpB or PgpA | -
CFAS180G: Cyclopropane fatty acid synthase (Phosphatidylglycerol, n-C18:0) | 2 S-Adenosyl-L-methionine + Phosphatidylglycerol (dioctadec-11-enoyl, n-C18:1) → 2 S-Adenosyl-L-homocysteine + Cyclopropane phosphatidylglycerol (dioctadec-11,12-cyclo-anoyl, n-C18:0 cyclo) + 2 H+ | cytosol | 2.1.1.79 | Cfa | -
LPLIPAL2ATE181: Lysophospholipase L2 (acyltransferase, 2-acyl-glycerophosphoethanolamine, n-C18:1) | 2-Acyl-sn-glycero-3-phosphoethanolamine (n-C18:1) + Phosphatidylglycerol (dioctadec-11-enoyl, n-C18:1) → Acyl phosphatidylglycerol (n-C18:1) + Sn-Glycero-3-phosphoethanolamine | cytosol | - | PldB | -
LPLIPAL2ATG181: Lysophospholipase L2 (acyltransferase, 2-acyl-glycerophosphoglycerol, n-C18:1) | 2-Acyl-sn-glycero-3-phosphoglycerol (n-C18:1) + Phosphatidylglycerol (dioctadec-11-enoyl, n-C18:1) → Acyl phosphatidylglycerol (n-C18:1) + Glycerophosphoglycerol | cytosol | - | PldB | -
PSSA181: Phosphatidylserine syntase (n-C18:1) | CDP-1,2-dioctadec-11-enoylglycerol + L-Serine → CMP + H+ + Phosphatidylserine (dioctadec-11-enoyl, n-C18:1) | cytosol | 2.7.8.8 | PssA | -
PSD181: Phosphatidylserine decarboxylase (n-C18:1) | H+ + Phosphatidylserine (dioctadec-11-enoyl, n-C18:1) → CO2 + Phosphatidylethanolamine (dioctadec-11-enoyl, n-C18:1) | cytosol | 4.1.1.65 | Psd | -
CFAS180E: Cyclopropane fatty acid synthase (Phosphatidylethanolamine, n-C18:0) | 2 S-Adenosyl-L-methionine + Phosphatidylethanolamine (dioctadec-11-enoyl, n-C18:1) → 2 S-Adenosyl-L-homocysteine + Cyclopropane phosphatidylethanolamine (dioctadec-11,12-cyclo-anoyl, n-C18:0 cyclo) + 2 H+ | cytosol | 2.1.1.79 | Cfa | -
G3PAT120: Glycerol-3-phosphate acyltransferase (C12:0) | Dodecanoyl-ACP (n-C12:0ACP) + Glycerol 3-phosphate → 1-dodecanoyl-sn-glycerol 3-phosphate + Acyl carrier protein | cytosol | 2.3.1.15 | AcpP and PlsB | -
G3PAT140: Glycerol-3-phosphate acyltransferase (C14:0) | Glycerol 3-phosphate + Myristoyl-ACP (n-C14:0ACP) → 1-tetradecanoyl-sn-glycerol 3-phosphate + Acyl carrier protein | cytosol | 2.3.1.15 | AcpP and PlsB | -
G3PAT141: Glycerol-3-phosphate acyltransferase (C14:1) | Glycerol 3-phosphate + Cis-tetradec-7-enoyl-[acyl-carrier protein] (n-C14:1) → 1-tetradec-7-enoyl-sn-glycerol 3-phosphate + Acyl carrier protein | cytosol | 2.3.1.15 | AcpP and PlsB | -
G3PAT160: Glycerol-3-phosphate acyltransferase (C16:0) | Glycerol 3-phosphate + Palmitoyl-ACP (n-C16:0ACP) → 1-hexadecanoyl-sn-glycerol 3-phosphate + Acyl carrier protein | cytosol | 2.3.1.15 | AcpP and PlsB | -
G3PAT161: Glycerol-3-phosphate acyltransferase (C16:1) | Glycerol 3-phosphate + Cis-hexadec-9-enoyl-[acyl-carrier protein] (n-C16:1) → 1-hexadec-9-enoyl-sn-glycerol 3-phosphate + Acyl carrier protein | cytosol | 2.3.1.15 | AcpP and PlsB | -
G3PAT180: Glycerol-3-phosphate acyltransferase (C18:0) | Glycerol 3-phosphate + Octadecanoyl-ACP (n-C18:0ACP) → 1-octadecanoyl-sn-glycerol 3-phosphate + Acyl carrier protein | cytosol | 2.3.1.15 | AcpP and PlsB | -
G3PAT181: Glycerol-3-phosphate acyltransferase (C18:1) | Glycerol 3-phosphate + Cis-octadec-11-enoyl-[acyl-carrier protein] (n-C18:1) → 1-octadec-11-enoyl-sn-glycerol 3-phosphate + Acyl carrier protein | cytosol | 2.3.1.15 | AcpP and PlsB | -
PSSA140: Phosphatidylserine syntase (n-C14:0) | CDP-1,2-ditetradecanoylglycerol + L-Serine → CMP + H+ + Phosphatidylserine (ditetradecanoyl, n-C14:0) | cytosol | - | PssA | -
PSD140: Phosphatidylserine decarboxylase (n-C14:0) | H+ + Phosphatidylserine (ditetradecanoyl, n-C14:0) → CO2 + Phosphatidylethanolamine (ditetradecanoyl, n-C14:0) | cytosol | - | Psd | -
LPLIPAL2ATG120: Lysophospholipase L2 (acyltransferase, 2-acyl-glycerophosphoglycerol, n-C12:0) | 2-Acyl-sn-glycero-3-phosphoglycerol (n-C12:0) + Phosphatidylglycerol (didodecanoyl, n-C12:0) → Acyl phosphatidylglycerol (n-C12:0) + Glycerophosphoglycerol | cytosol | - | PldB | -
PSSA120: Phosphatidylserine syntase (n-C12:0) | CDP-1,2-didodecanoylglycerol + L-Serine → CMP + H+ + Phosphatidylserine (didodecanoyl, n-C12:0) | cytosol | 2.7.8.8 | PssA | -
PSD120: Phosphatidylserine decarboxylase (n-C12:0) | H+ + Phosphatidylserine (didodecanoyl, n-C12:0) → CO2 + Phosphatidylethanolamine (didodecanoyl, n-C12:0) | cytosol | 4.1.1.65 | Psd | -
APH120: Acylphosphatase (C12:0) | Dodecanoly-phosphate (n-C12:0) + H2O → Dodecanoate (n-C12:0) + 2 H+ + Phosphate | cytosol | - | YccX | -
2AGPEAT120: 2-acyl-glycerophospho-ethanolamine acyltransferase (n-C12:0) | 2-Acyl-sn-glycero-3-phosphoethanolamine (n-C12:0) + ATP + Dodecanoate (n-C12:0) → AMP + Phosphatidylethanolamine (didodecanoyl, n-C12:0) + Diphosphate | cytosol | - | Aas | -
2AGPGAT120: 2-acyl-glycerophospho-glycerol acyltransferase (n-C12:0) | 2-Acyl-sn-glycero-3-phosphoglycerol (n-C12:0) + ATP + Dodecanoate (n-C12:0) → AMP + Phosphatidylglycerol (didodecanoyl, n-C12:0) + Diphosphate | cytosol | - | Aas | -
ACPPAT140: Acyl-(acyl carrier protein):phosphate acyltransferase (C14:0) | H+ + Myristoyl-ACP (n-C14:0ACP) + Phosphate → Acyl carrier protein + Tetradecanoyl-phosphate (n-C14:0) | cytosol | - | AcpP and PlsX | -
APH140: Acylphosphatase (C14:0) | H2O + Tetradecanoyl-phosphate (n-C14:0) → 2 H+ + Phosphate + Tetradecanoate (n-C14:0) | cytosol | - | YccX | -
2AGPEAT140: 2-acyl-glycerophospho-ethanolamine acyltransferase (n-C14:0) | 2-Acyl-sn-glycero-3-phosphoethanolamine (n-C14:0) + ATP + Tetradecanoate (n-C14:0) → AMP + Phosphatidylethanolamine (ditetradecanoyl, n-C14:0) + Diphosphate | cytosol | - | Aas | -
2AGPGAT140: 2-acyl-glycerophospho-glycerol acyltransferase (n-C14:0) | 2-Acyl-sn-glycero-3-phosphoglycerol (n-C14:0) + ATP + Tetradecanoate (n-C14:0) → AMP + Phosphatidylglycerol (ditetradecanoyl, n-C14:0) + Diphosphate | cytosol | - | Aas | -
ACPPAT141: Acyl-(acyl carrier protein):phosphate acyltransferase (C14:1) | H+ + Phosphate + Cis-tetradec-7-enoyl-[acyl-carrier protein] (n-C14:1) → Acyl carrier protein + Tetradecanoyl-phosphate (n-C14:1) | cytosol | - | AcpP and PlsX | -
APH141: Acylphosphatase (C14:1) | H2O + Tetradecanoyl-phosphate (n-C14:1) → 2 H+ + Phosphate + Tetradecenoate (n-C14:1) | cytosol | - | YccX | -
2AGPEAT141: 2-acyl-glycerophospho-ethanolamine acyltransferase (n-C14:1) | 2-Acyl-sn-glycero-3-phosphoethanolamine (n-C14:1) + ATP + Tetradecenoate (n-C14:1) → AMP + Phosphatidylethanolamine (ditetradec-7-enoyl, n-C14:1) + Diphosphate | cytosol | - | Aas | -
2AGPGAT141: 2-acyl-glycerophospho-glycerol acyltransferase (n-C14:1) | 2-Acyl-sn-glycero-3-phosphoglycerol (n-C14:1) + ATP + Tetradecenoate (n-C14:1) → AMP + Phosphatidylglycerol (ditetradec-7-enoyl, n-C14:1) + Diphosphate | cytosol | - | Aas | -
ACPPAT160: Acyl-(acyl carrier protein):phosphate acyltransferase (C16:0) | H+ + Palmitoyl-ACP (n-C16:0ACP) + Phosphate → Acyl carrier protein + Hexadecanoyl-phosphate (n-C16:0) | cytosol | - | AcpP and PlsX | -
APH160: Acylphosphatase (C16:0) | H2O + Hexadecanoyl-phosphate (n-C16:0) → 2 H+ + Hexadecanoate (n-C16:0) + Phosphate | cytosol | - | YccX | -
2AGPEAT160: 2-acyl-glycerophospho-ethanolamine acyltransferase (n-C16:0) | 2-Acyl-sn-glycero-3-phosphoethanolamine (n-C16:0) + ATP + Hexadecanoate (n-C16:0) → AMP + Phosphatidylethanolamine (dihexadecanoyl, n-C16:0) + Diphosphate | cytosol | 2.3.1.40 | Aas | -
2AGPGAT160: 2-acyl-glycerophospho-glycerol acyltransferase (n-C16:0) | 2-Acyl-sn-glycero-3-phosphoglycerol (n-C16:0) + ATP + Hexadecanoate (n-C16:0) → AMP + Phosphatidylglycerol (dihexadecanoyl, n-C16:0) + Diphosphate | cytosol | - | Aas | -
ACPPAT161: Acyl-(acyl carrier protein):phosphate acyltransferase (C16:1) | H+ + Cis-hexadec-9-enoyl-[acyl-carrier protein] (n-C16:1) + Phosphate → Acyl carrier protein + Hexadecanoyl-phosphate (n-C16:1) | cytosol | - | AcpP and PlsX | -
APH161: Acylphosphatase (C16:1) | H2O + Hexadecanoyl-phosphate (n-C16:1) → 2 H+ + Hexadecenoate (n-C16:1) + Phosphate | cytosol | - | YccX | -
2AGPEAT161: 2-acyl-glycerophospho-ethanolamine acyltransferase (n-C16:1) | 2-Acyl-sn-glycero-3-phosphoethanolamine (n-C16:1) + ATP + Hexadecenoate (n-C16:1) → AMP + Phosphatidylethanolamine (dihexadec-9enoyl, n-C16:1) + Diphosphate | cytosol | - | Aas | -
2AGPGAT161: 2-acyl-glycerophospho-glycerol acyltransferase (n-C16:1) | 2-Acyl-sn-glycero-3-phosphoglycerol (n-C16:1) + ATP + Hexadecenoate (n-C16:1) → AMP + Phosphatidylglycerol (dihexadec-9-enoyl, n-C16:1) + Diphosphate | cytosol | - | Aas | -
ACPPAT180: Acyl-(acyl carrier protein):phosphate acyltransferase (C18:0) | H+ + Octadecanoyl-ACP (n-C18:0ACP) + Phosphate → Acyl carrier protein + Octadecanoyl-phosphate (n-C18:0) | cytosol | - | AcpP and PlsX | -
APH180: Acylphosphatase (C18:0) | H2O + Octadecanoyl-phosphate (n-C18:0) → 2 H+ + Octadecanoate (n-C18:0) + Phosphate | cytosol | - | YccX | -
2AGPEAT180: 2-acyl-glycerophospho-ethanolamine acyltransferase (n-C18:0) | 2-Acyl-sn-glycero-3-phosphoethanolamine (n-C18:0) + ATP + Octadecanoate (n-C18:0) → AMP + Phosphatidylethanolamine (dioctadecanoyl, n-C18:0) + Diphosphate | cytosol | 2.3.1.40 | Aas | -
2AGPGAT180: 2-acyl-glycerophospho-glycerol acyltransferase (n-C18:0) | 2-Acyl-sn-glycero-3-phosphoglycerol (n-C18:0) + ATP + Octadecanoate (n-C18:0) → AMP + Phosphatidylglycerol (dioctadecanoyl, n-C18:0) + Diphosphate | cytosol | - | Aas | -
ACPPAT181: Acyl-(acyl carrier protein):phosphate acyltransferase (C18:1) | H+ + Cis-octadec-11-enoyl-[acyl-carrier protein] (n-C18:1) + Phosphate → Acyl carrier protein + Octadecanoyl-phosphate (n-C18:1) | cytosol | - | AcpP and PlsX | -
APH181: Acylphosphatase (C18:1) | H2O + Octadecanoyl-phosphate (n-C18:1) → 2 H+ + Octadecenoate (n-C18:1) + Phosphate | cytosol | - | YccX | -
2AGPEAT181: 2-acyl-glycerophospho-ethanolamine acyltransferase (n-C18:1) | 2-Acyl-sn-glycero-3-phosphoethanolamine (n-C18:1) + ATP + Octadecenoate (n-C18:1) → AMP + Phosphatidylethanolamine (dioctadec-11-enoyl, n-C18:1) + Diphosphate | cytosol | - | Aas | -
2AGPGAT181: 2-acyl-glycerophospho-glycerol acyltransferase (n-C18:1) | 2-Acyl-sn-glycero-3-phosphoglycerol (n-C18:1) + ATP + Octadecenoate (n-C18:1) → AMP + Phosphatidylglycerol (dioctadec-11-enoyl, n-C18:1) + Diphosphate | cytosol | - | Aas | -
ALPATE160pp: Apolipoprotein N-acyltransferase (phosphatidylethanolamine, periplasm) | Applipoprotein + Phosphatidylethanolamine (dihexadecanoyl, n-C16:0) → 2-Acyl-sn-glycero-3-phosphoethanolamine (n-C16:0) + Lipoprotein | periplasm | - | Lnt and Lpp | -